Sec31a (MGI:MGI:1916412)
Organism: Mus musculus
Type: Gene Ontology causal activity model

Other statements:
- Sec31a (located in COPII-coated ER to Golgi transport vesicle) [PMID 24239381]
- Sec31a (located in endoplasmic reticulum exit site (part of spermatocyte)) [PMID 21640725]
- Sec31a (part of vesicle coat) [PMID 22792322]